Cohesin complex, incomplete (USP13, SMC3, STAG2)
Homo sapiens, CORUM

These results identify USP13 as a new cohesin-interacting protein that regulates the ubiquitination of cohesin and its cell cycle regulated interaction with chromatin (PMID:.33334891)

Functions: protein ubiquitination; protein deubiquitination
Cell line: 293T cells
Purification: coimmunoprecipitation
Reference: PMID 33334891

Subunits (3):
- USP13 (ubiquitin specific peptidase 13): Ubiquitin carboxyl-terminal hydrolase 13
- SMC3 (structural maintenance of chromosomes 3): Structural maintenance of chromosomes protein 3
- STAG2 (STAG2 cohesin complex component): Cohesin subunit SA-2
